arsenosugar
Rattus norvegicus, Comparative Toxicogenomics Database, MeSH C449161

Effects on cell and tissue processes:
- [Cisplatin affects regulation of metabolic process] which results in increased abundance of arsenosugar, in Kidney (PMID 31926187)
